EDA signalling
Organism: Mus musculus
Source: CellChatDB v2

Ligand -> receptor pairs (+ joins subunits):
Eda -> Edar (secreted signaling; KEGG: mmu04060)
Eda -> Eda2r (secreted signaling; KEGG: mmu04060)

Ligand-side genes: Eda (Ectodysplasin-A)
Receptor genes: Eda2r (Tumor necrosis factor receptor superfamily member 27); Edar (Tumor necrosis factor receptor superfamily member EDAR)